oracine
Homo sapiens, Comparative Toxicogenomics Database, MeSH C103439

Oracine results in increased expression of protein:
- CBR1 (PMID 18755171)

Interactions in context:
- AKR1C3 protein results in increased reduction of oracine (PMID 19007764)
- CBR1 protein results in increased reduction of oracine (PMID 18755171)
